4-hydroxymandelate degradation

7 reactions in ModelSEED biochemistry, ordered through shared intermediates.

1. (S)-4-Hydroxymandelate racemase (rxn02904): (S)-4-Hydroxymandelate <=> (R)-4-Hydroxymandelate. EC 5.1.2.2; dG'0 0.0 +/- 0.0 kcal/mol (eQuilibrator)
2. 4-HYDROXYMANDELATE-OXY-RXN.c (rxn18922): (S)-4-Hydroxymandelate + Acceptor <=> 4-Hydroxybenzoylformate + Donor-H2
3. 4-Hydroxybenzoylformate carboxy-lyase (rxn01933): H+ + 4-Hydroxybenzoylformate => CO2 + p-Hydroxybenzaldehyde. EC 4.1.1.7
4. 4-hydroxybenzaldehyde:NAD+ oxidoreductase (rxn00957): H2O + NAD + p-Hydroxybenzaldehyde => NADH + 2 H+ + 4-Hydroxybenzoate. EC 1.2.1.28, 1.2.1.64; dG'0 -8.4 +/- 0.4 kcal/mol (eQuilibrator)
5. 4-hydroxybenzoate,NADPH:oxygen oxidoreductase (3-hydroxylating) (rxn00962): NADPH + O2 + H+ + 4-Hydroxybenzoate => H2O + NADP + Protocatechuate. EC 1.14.13.2, 1.14.13.33
6. unnamed reaction (rxn44763): (S)-4-Hydroxymandelate + ETR-Quinones <=> 4-Hydroxybenzoylformate + ETR-Quinols
7. 4-Hydroxybenzaldehyde:NADP+ oxidoreductase (rxn00958): H2O + NADP + p-Hydroxybenzaldehyde => NADPH + 2 H+ + 4-Hydroxybenzoate. EC 1.2.1.7; dG'0 -8.4 +/- 0.4 kcal/mol (eQuilibrator)

Classes: Aromatic Compound Degradation; Degradation/Utilization/Assimilation

Contained in: superpathway of aromatic compound degradation via 3-oxoadipate; superpathway of aromatic compound degradation via 2-hydroxypentadienoate